Ortholog: nascent polypeptide-associated complex subunit alpha
KEGG ortholog K03626
Symbol: EGD2, NACA

## Pathways
Parathyroid hormone synthesis, secretion and action (map04928)

## Genes in model organisms
Homo sapiens (human): NACA2, NACA
Mus musculus (house mouse): Naca
Drosophila melanogaster (fruit fly): gNacalpha, Nacalpha
Caenorhabditis elegans (nematode): icd-2
Saccharomyces cerevisiae (budding yeast): EGD2
Arabidopsis thaliana (thale cress): NACA5, AT3G12390, NACA2, AT4G10480, NACA3
Rattus norvegicus (rat): Naca
Danio rerio (zebrafish): naca
Schizosaccharomyces pombe (fission yeast): egd2

## Cross-references
COG: COG1308

## References
Beatrix B et al. The alpha and beta subunit of the nascent polypeptide-associated complex have distinct functions. J Biol Chem 275:37838-45 (2000) doi:10.1074/jbc.M006368200
Behrends U et al. Novel products of the HUD, HUC, NNP-1 and alpha-internexin genes identified by autologous antibody screening of a pediatric neuroblastoma library. Int J Cancer 100:669-77 (2002) doi:10.1002/ijc.10550
Panasenko O et al. The yeast Ccr4-Not complex controls ubiquitination of the nascent-associated polypeptide (NAC-EGD) complex. J Biol Chem 281:31389-98 (2006) doi:10.1074/jbc.M604986200
